Compound: Skimmianine
KEGG compound C10740

Properties
Formula: C14H13NO4
Exact mass: 259.0845
Mol weight: 259.26

Reactions
Dictamnine <=> Skimmianine (R08476)

Pathways
Biosynthesis of various alkaloids (map00996)
Biosynthesis of alkaloids derived from shikimate pathway (map01063)

Classification
Phytochemical compounds > Alkaloids > Alkaloids derived from tryptophan and anthranilic acid > Quinoline alkaloids

Cross-references
CAS: 83-95-4
PubChem: 12923
ChEBI: 9172
KNApSAcK: C00002198
NIKKAJI: J4.887I
